Organism: Homo sapiens
Source: HGNC, mainclass

Members (5):
1. SIRPA, SIRPB1, SIRPB2, SIRPD, SIRPG

Category: Signal regulatory proteins